griselimycin biosynthetic gene cluster from Streptomyces muensis (MIBiG BGC0001414)

Organism: Streptomyces muensis (NCBI taxon 1077944)
Biosynthetic class: NRPS, Type I
Locus: KP211414.1
Annotation: completeness unknown, quality questionable.

Compounds
griselimycin: C57H96N10O12, 1112.7209 Da; SMILES C[C@@H]1C[C@H]2C(=O)N[C@H](C(=O)N([C@H](C(=O)N3CCC[C@H]3C(=O)N([C@H](C(=O)NCC(=O)OC([C@@H](C(=O)N[C@H](C(=O)N2C1)CC(C)C)N(C)C(=O)[C@@H]4C[C@H](CN4C(=O)[C@H](C(C)C)N(C)C(=O)C)C)C)CC(C)C)C)C(C)C)C)CC(C)C; bioactivity: antibacterial; database ids pubchem:5458473

Genes, in cluster order
AKC91842.1 (412 aa, + strand): XRE family transcriptional regulator
AKC91843.1 (146 aa, + strand): hypothetical protein
AKC91844.1 (64 aa, + strand): hypothetical protein
AKC91845.1 (334 aa, + strand): hypothetical protein
AKC91846.1 (506 aa, + strand): amino acid permease. predicted role: biosynthetic, additional
AKC91847.1 (479 aa, + strand): glutamin synthetase
AKC91848.1 (297 aa, + strand): phosphotransferase enzyme family. predicted role: biosynthetic, additional; domains APH
griA (AKC91849.1; 7794 aa, - strand): nonribosomal peptide synthetase. predicted role: biosynthetic; domain order Condensation_Starter - AMP-binding - nMT - PCP - Condensation_LCL - AMP-binding - PCP - Condensation_LCL - AMP-binding - nMT - PCP - Condensation_LCL - AMP-binding - PCP - Condensation_LCL - AMP-binding - PCP - Condensation_LCL - AMP-binding - PCP - Condensation_LCL
int1 (AKC91850.1; 110 aa, - strand): integrase catalytic region
tnp1 (AKC91851.1; 179 aa, + strand): transposase
int2 (AKC91852.1; 186 aa, - strand): integrase catalytic region
tnp2 (AKC91853.1; 550 aa, - strand): transposase
tnp3 (AKC91854.1; 343 aa, + strand): transposase
griR (AKC91855.1; 373 aa, - strand): DNA polymerase III beta subunit
griB (AKC91856.1; 4168 aa, + strand): nonribosomal peptide synthetase. predicted role: biosynthetic; domain order AMP-binding - nMT - PCP - Condensation_LCL - AMP-binding - PCP - Condensation_LCL - AMP-binding - nMT - PCP - Epimerization - TIGR01720 - NRPS-COM_Cterm
griC (AKC91857.1; 1324 aa, + strand): nonribosomal peptide synthetase. predicted role: biosynthetic; domain order Condensation_DCL - AMP-binding - PCP - Thioesterase
griD (AKC91858.1; 72 aa, + strand): mbtH-like protein. predicted role: biosynthetic, additional
griE (AKC91859.1; 270 aa, + strand): leucine hydroxylase. predicted role: biosynthetic, additional; domains PhyH
griF (AKC91860.1; 391 aa, + strand): alcohol dehydrogenase. predicted role: biosynthetic, additional; domain order PKS_ER
griG (AKC91861.1; 266 aa, + strand): alpha/beta hydrolase. predicted role: biosynthetic, additional; domains PF00561, Abhydrolase_6
griH (AKC91862.1; 299 aa, + strand): oxidoreductase. predicted role: biosynthetic, additional
AKC91863.1 (146 aa, - strand): pyridoxamine 5'-phosphate oxidase family protein
AKC91864.1 (216 aa, + strand): hypothetical protein
AKC91865.1 (371 aa, + strand): hypothetical protein
AKC91866.1 (398 aa, + strand): amidohydrolase family protein
AKC91867.1 (300 aa, - strand): XRE family transcriptional regulator

Assembly line
Modules named Unk have no recorded position, so they may be out of order or listed twice.
Module Unk01 on griA (NRPS type1): adenylation selecting valine [Structure-based inference [PMID 26045430]]
Module Unk02 on griA (NRPS type1): adenylation selecting 4R-methylproline [Structure-based inference; Heterologous expression]
Module Unk03 on griA (NRPS type1): adenylation selecting threonine [Structure-based inference [PMID 26045430]]
Module Unk04 on griA (NRPS type1): adenylation selecting leucine [Structure-based inference [PMID 26045430]]
Module Unk05 on griA (NRPS type1): adenylation selecting 4R-methylproline [Structure-based inference; Heterologous expression]
Module Unk06 on griA (NRPS type1): adenylation selecting leucine [Structure-based inference [PMID 26045430]]
Module Unk07 on griB (NRPS type1): adenylation selecting valine [Structure-based inference [PMID 26045430]]
Module Unk08 on griB (NRPS type1): adenylation selecting proline, 4R-methylproline [Structure-based inference; Heterologous expression]
Module Unk09 on griB (NRPS type1): adenylation selecting leucine [Structure-based inference [PMID 26045430]]
Module Unk10 on griC (NRPS type1): adenylation selecting glycine [Structure-based inference [PMID 26045430]]

References: PMID 26045430